Level of organisation: Individual
Component: object prostaglandin F2alpha (CHEBI:15553), action decreased
Upstream events: Reduced, Prostaglandin F2alpha synthesis, ovary; Decreased, Prostaglandin F2alpha synthesis, ovary
Downstream events: Reduced, Spawning behavior; Reduced, Pheromone release

Name: Reduced, Prostaglandin F2alpha concentration, plasma
Key event 671, AOP-Wiki

Part of:
- Cyclooxygenase inhibition leading to reproductive dysfunction via inhibition of female spawning behavior (AOP 100, as key event)
- Cyclooxygenase inhibition leading to reproductive dysfunction via inhibition of pheromone release (AOP 101, as key event)